Protein complexes predicted from mass spectrometry experiments, hu.MAP 3.0, confidence level 1 of 6 (1 is the highest)
Organism: Homo sapiens

Complex 04880.1: SPANXN4, TBC1D13
Complex 04881.1: TNFRSF9, COX16
Complex 04882.1: SLC11A2, PAQR7, PLD6, JAGN1, SPPL2B, COX14, ERGIC2, G6PC3, SLC52A2
Complex 04883.1: PPP1R13L, GABBR1
Complex 04884.1: NPHP1, NPHP4, RPGRIP1L, RPGR, TRAIP
Complex 04885.1: CRYGD, IL10, EMCN, PTPN22
Complex 04886.1: POLA1, PRIM1, POLA2, PRMT2IP, NLGN4Y
Complex 04887.1: ABCC5, SLC29A2, RXFP1
Complex 04888.1: PHF2, VPS37A
Complex 04889.1: NDUFB5, NDUFS7, NDUFC2, MT-ND4, TMEM126B, ECSIT, NDUFAF3, ACAD9, NDUFAF4, NDUFAF1
Complex 04890.1: F10, JAG1, SIRPD
Complex 04891.1: ZCCHC9, RBM19
Complex 04892.1: TMED6, LRP12
Complex 04893.1: SLC35D3, GPCPD1
Complex 04894.1: IGFALS, WDR25
Complex 04895.1: NAIF1, HARBI1
Complex 04896.1: ZBTB2, ZNF639
Complex 04897.1: MECP2, NLE1
Complex 04898.1: PENK, TPT1, NHSL2
Complex 04899.1: CCDC89, CEP44
Complex 04900.1: PMEL, TMEM167A, IER3IP1
Complex 04901.1: MYRF, TMEM98
Complex 04902.1: OFD1, WDR90
Complex 04903.1: RASSF3, LITAF
Complex 04904.1: ITGB5, LOXL2
Complex 04905.1: KIR2DS5, Q8N743
Complex 04906.1: TMEM165, COA3
Complex 04907.1: CYP2D6, ATRAID, SLC37A3
Complex 04908.1: MAPKBP1, MAPKAP1
Complex 04909.1: ZC2HC1B, REP15, GDAP2
Complex 04910.1: ZC3H18, CLK4
Complex 04911.1: PBLD, ZRANB1
Complex 04912.1: TUBAL3, NFXL1, TCP11L2, TUBA1C
Complex 04913.1: GMPS, EIF5A, UBE2L3
Complex 04914.1: PSME3IP1, TP53TG5
Complex 04915.1: TOP2B, PIAS4
Complex 04916.1: B7WP89, TTK
Complex 04917.1: KRAS, ARAF, BRAF, KSR1
Complex 04918.1: TPBG, MDFI, UNK
Complex 04919.1: PDHX, PDHA1, DLAT, PDHB, PDK1, PDK2, PDK3
